Glycerophospholipid metabolism in Rhodopseudomonas palustris (strain BisA53)

Class: Membrane lipid metabolism

Member: Glycerol-3-phosphate dehydrogenase [NAD(P)+], gene gpsA (RPE_0066), UniProt Q07VK7, EC 1.1.1.94
  dihydroxyacetone phosphate + NADH + H(+) => sn-glycerol 3-phosphate + NAD(+) [RHEA:11092]
  dihydroxyacetone phosphate + NADPH + H(+) => sn-glycerol 3-phosphate + NADP(+) [RHEA:11096]
  Location: Cytoplasm
  Evidence for the pathway: by sequence model
